MNXR169741: dimethylallyl-diphosphate:2-acyl-4-prenylphloroglucinol 6-dimethylallyltransferase

Reaction: diphosphate + a 2-acyl-4,6,6-triprenylphloroglucinol = dimethylallyl diphosphate + a 2-acyl-4,6-diprenylphloroglucinol
Not balanced or not checked.
Compounds:
- diphosphate (MNXM11; chebi:33019), HO7P2, charge -3, SMILES [H]OP(=O)([O-])OP(=O)([O-])[O-]
- a 2-acyl-4,6,6-triprenylphloroglucinol (MNXM163253; chebi:134348), C22H28O4*, charge -1, SMILES [*]C(=O)C1=C([O-])C(CC=C(C)C)=C(O)C(CC=C(C)C)(CC=C(C)C)C1=O
- dimethylallyl diphosphate (MNXM132; chebi:57623), C5H9O7P2, charge -3, SMILES CC(C)=CCOP(=O)([O-])OP(=O)([O-])[O-]
- a 2-acyl-4,6-diprenylphloroglucinol (MNXM162641; chebi:134346), C17H20O4*, charge -1, SMILES [*]C(=O)C1=C(O)C(CC=C(C)C)=C(O)C(CC=C(C)C)=C1[O-]
EC numbers: 2.5.1.137 (2-acyl-4-prenylphloroglucinol 6-prenyltransferase)

The same reaction in each source database:
- KEGG R11611 (dimethylallyl-diphosphate:2-acyl-4-prenylphloroglucinol 6-dimethylallyltransferase): Dimethylallyl diphosphate + 2-Acyl-4,6-bisprenylphloroglucinol <=> Diphosphate + 2-Acyl-4,6,6-trisprenylcyclohexa-2,4-dien-1-one
- MetaCyc RXN-18451: prenyl diphosphate + a 2-acyl-4,6-bisprenylphloroglucinol => diphosphate + a beta bitter acid
- Rhea 51760: a 2-acyl-4,6-diprenylphloroglucinol + dimethylallyl diphosphate = a 2-acyl-4,6,6-triprenylphloroglucinol + diphosphate
- ModelSEED rxn43378: DMAPP + CPD-19788 = PPi + 2 H+ + BETA-ACIDS
